hentriaconta-3,6,9,12,19,22,25,28-octaene-16-one-15-oate (cpd24241) in ModelSEED biochemistry

formula C32H45O3, charge -1, mass 478.0; SMILES CC/C=C\C/C=C\C/C=C\C/C=C\CCC(=O)[C@@H](C/C=C\C/C=C\C/C=C\C/C=C\CC)C(=O)[O-]; InChIKey VOTCRAFVNCQSEW-WVJLMEJVSA-M

Synonyms: (6Z,9Z,12Z,15Z)-3-oxo-2-[(2Z,5Z,8Z,11Z)-tetradeca-2,5,8,11-tetraen-1-yl]octadeca-6,9,12,15-tetraenoate

MetaCyc CPD-14241

Formed in:
- H2O + hentriaconta-3,6,9,12,19,22,25,28-octaene-16-one-15-oyl-CoA => CoA + H+ + hentriaconta-3,6,9,12,19,22,25,28-octaene-16-one-15-oate (rxn23507, EC 3.1.2.-)
- NADP + (6Z,9Z,12Z,15Z)-3-hydroxy-2-[(2Z,5Z,8Z,11Z)-tetradeca-2,5,8,11-tetraen-1-yl]octadeca-6,9,12,15-tetraenoate <=> NADPH + H+ + hentriaconta-3,6,9,12,19,22,25,28-octaene-16-one-15-oate (rxn41929)
- H2O + 2 hexadeca-4,7,10,13-tetraene-1-oyl-CoA <=> 2 CoA + H+ + hentriaconta-3,6,9,12,19,22,25,28-octaene-16-one-15-oate (rxn47739)
Consumed in:
- H+ + hentriaconta-3,6,9,12,19,22,25,28-octaene-16-one-15-oate => CO2 + hentriaconta-3,6,9,12,19,22,25,28-octaene-16-one (rxn23508)